Pathway figure: Ral inhibits ligand-independent Notch signaling in Drosophila
Paper: Ral inhibits ligand-independent Notch signaling in Drosophila. Bomsoo Cho, et al. Small GTPases. 2012 Jul 1;3(3):186-191. PMC3442807, F2
Possible Drosophila melanogaster genes, matched automatically to the figure's text: Rab5, Rab11, ee, krz, Hrs, Rab7, Su(dx), dx, bib, Rbcn-3A, Rbcn-3B

Caption: Figure 2. Endosomal trafficking of unliganded Notch receptor. A diagram of the known endosomal routes of the Notch receptor that was not activated by ligand binding. The precise step in the endocytic pathway where the Ubiquitin ligases Su(Dx) and Dx function is not clear. Their locations in the diagram are meant to indicate the process for which each is required. See text for explanation of diagram. ee = early endosome, re = recycling endosome, Hrs protein is required to deliver proteins to MVBs. Other abbreviations are defined in the text.
